Organism: Brucella canis (strain ATCC 23365 / NCTC 10854 / RM-666)

Sub-pathway: D-glyceraldehyde 3-phosphate and glycerone phosphate from D-glucose
Step 2 of 4: Glucose-6-phosphate isomerase, gene pgi (BCAN_A0290), UniProt A9M7X1, EC 5.3.1.9
  alpha-D-glucose 6-phosphate = beta-D-fructose 6-phosphate [RHEA:11816]
  Location: Cytoplasm
  Function: Catalyzes the reversible isomerization of glucose-6-phosphate to fructose-6-phosphate.
  Evidence for the pathway: by sequence model

Sub-pathway: pyruvate from D-glyceraldehyde 3-phosphate
Step 3 of 5: 2,3-bisphosphoglycerate-dependent phosphoglycerate mutase, gene gpmA (BCAN_B1073), UniProt A9MCX8, EC 5.4.2.11
  (2R)-2-phosphoglycerate = (2R)-3-phosphoglycerate [RHEA:15901]
  Evidence for the pathway: by sequence model
Step 4 of 5: Enolase, gene eno (BCAN_A1151), UniProt A9M5E5, EC 4.2.1.11
  (2R)-2-phosphoglycerate = phosphoenolpyruvate + H2O [RHEA:10164]
  Cofactors: Mg(2+)
  Location: Cytoplasm. Secreted. Cell surface
  Function: Catalyzes the reversible conversion of 2-phosphoglycerate (2-PG) into phosphoenolpyruvate (PEP). It is essential for the degradation of carbohydrates via glycolysis.
  Evidence for the pathway: by sequence model

Pathway: glycolysis (carbohydrate degradation) in Brucella canis (strain ATCC 23365 / NCTC 10854 / RM-666).
